Kinetic measurements of one enzymatic reaction
Homo sapiens: enzyme, GLRX2 (Q9NS18). Source: Identification and characterization of a new mammalian glutaredoxin (thioltransferase), Grx2 (PMID 11397793).
  forward direction; rate law Michaelis-Menten; recombinant; pH 7.4, 30 °C; concentration(NADPH) 0.0002 M, kcat/Km(S-Sulfo-L-cysteine) 441.7 M^-1 s^-1, kcat 0.7817 s^-1, concentration(S-Sulfo-L-cysteine) 0 to 0.0016 M, Km(S-Sulfo-L-cysteine) 0.00177 M
Also curated for: Homo sapiens EC - (PMID 11397793).

Reaction: H+ + NADPH + S-Sulfo-L-cysteine <-> L-Cysteine + NADP+ + Sulfate (SABIO-RK)
MetaNetX Reaction: MNXR129346